Thiamine metabolism in Xylella fastidiosa
Subsystem of Oliveira2022 - GSM Model of the Xylella fastidiosa’s_iMS508 (BioModels MODEL2205020002), a genome-scale metabolic model of Xylella fastidiosa. It holds 10 reactions and 8 genes.

reaction | equation | compartment | EC | gene rule | PMID
R03472__cytop: Aminoimidazoleribotide+S-Adenosyl-L-methionine<=>4-Amino-2-methyl-5-(phosphooxymethyl)pyrimidine+5'-Deoxyadenosine+L-Methionine+Formate+CO | S-Adenosyl-L-methionine + Aminoimidazole ribotide ⇌ L-Methionine + 5\'-Deoxyadenosine + CO + 4-Amino-2-methyl-5-(phosphooxymethyl)pyrimidine + Formate | cytoplasmic | 4.1.99.17 | B9J09_RS05240 | -
R04509__cytop: ATP+4-Amino-2-methyl-5-(phosphooxymethyl)pyrimidine=>ADP+4-Amino-5-hydroxymethyl-2-methylpyrimidinediphosphate | ATP + 4-Amino-2-methyl-5-(phosphooxymethyl)pyrimidine → 4-Amino-5-hydroxymethyl-2-methylpyrimidine diphosphate + ADP | cytoplasmic | 2.7.4.7 | B9J09_RS02455 | -
R10712__cytop: 4-Amino-5-hydroxymethyl-2-methylpyrimidinediphosphate+2-(2-Carboxy-4-methylthiazol-5-yl)ethylphosphate+H+<=>Thiaminmonophosphate+Diphosphate+CO2 | 4-Amino-5-hydroxymethyl-2-methylpyrimidine diphosphate + 2-(2-Carboxy-4-methylthiazol-5-yl)ethyl phosphate + H+ ⇌ Diphosphate + Thiamin monophosphate + CO2 | cytoplasmic | 2.5.1.3 | B9J09_RS01655 | -
R00617__cytop: ATP+Thiaminmonophosphate=>ADP+Thiamindiphosphate | Thiamin monophosphate + ATP → ADP + Thiamin diphosphate | cytoplasmic | 2.7.4.16 | B9J09_RS09810 | -
R11319__cytop: Thiamindiphosphate+ADP<=>Thiamintriphosphate+AMP | ADP + Thiamin diphosphate ⇌ AMP + Thiamin triphosphate | cytoplasmic | 2.7.4.3 | adk | -
R03223__cytop: 4-Amino-5-hydroxymethyl-2-methylpyrimidinediphosphate+4-Methyl-5-(2-phosphooxyethyl)thiazole+H+=>Diphosphate+Thiaminmonophosphate | 4-Amino-5-hydroxymethyl-2-methylpyrimidine diphosphate + 4-Methyl-5-(2-phosphooxyethyl)thiazole + H+ → Diphosphate + Thiamin monophosphate | cytoplasmic | 2.5.1.3 | B9J09_RS01655 | -
R05636__cytop: Pyruvate+D-Glyceraldehyde3-phosphate=>1-Deoxy-D-xylulose5-phosphate+CO2 | D-Glyceraldehyde 3-phosphate + Pyruvate → CO2 + 1-Deoxy-D-xylulose 5-phosphate | cytoplasmic | 2.2.1.7 | dxs | -
R10247__cytop: 1-Deoxy-D-xylulose5-phosphate+Iminoglycine+Thiocarboxy-[sulfur-carrierprotein]<=>2-[(2R,5Z)-2-Carboxy-4-methylthiazol-5(2H)-ylidene]ethylphosphate+Sulfur-carrierprotein+2H2O | Iminoglycine + Thiocarboxy-[sulfur-carrier protein] + 1-Deoxy-D-xylulose 5-phosphate ⇌ Sulfur-carrier protein + 2-[(2R,5Z)-2-Carboxy-4-methylthiazol-5(2H)-ylidene]ethyl phosphate + 2 H2O | cytoplasmic | 2.8.1.10 | B9J09_RS10550 | -
R07460__cytop: [Enzyme]-cysteine+L-Cysteine<=>[Enzyme]-S-sulfanylcysteine+L-Alanine | L-Cysteine + [Enzyme]-cysteine ⇌ [Enzyme]-S-sulfanylcysteine + L-Alanine | cytoplasmic | 2.8.1.7 | B9J09_RS07465 | -
R03471__cytop: ATP+4-Amino-5-hydroxymethyl-2-methylpyrimidine=>ADP+4-Amino-2-methyl-5-(phosphooxymethyl)pyrimidine | ATP + 4-Amino-5-hydroxymethyl-2-methylpyrimidine → ADP + 4-Amino-2-methyl-5-(phosphooxymethyl)pyrimidine | cytoplasmic | 2.7.1.49 | B9J09_RS02455 | -

Genes: B9J09_RS05240, B9J09_RS09810, B9J09_RS02455, adk, dxs, B9J09_RS07465, B9J09_RS01655, B9J09_RS10550